Possible Homo sapiens genes, matched automatically to the figure's text: AIP, TH, AIR

Caption: Schematic representation of the potential pathways involved in the effects evaluated in the current study. The dorsal column-median lemniscus pathway, the primary pathway activated during SSEP generation, is shown in green. Projections carrying non-DN mediated sensory information to and from cerebellar structures are shown in purple. Dentate projections to the cortex, including the dentato-thalamo-cortical and dentato-rubro-thalamic projections, are shown in red. The rubrospinal tract, a descending pathway which modulates the dentate, is shown in black. Thalamic intralaminar nuclei and reticular nucleus are not shown for simplicity. Created in BioRender (BioRender, Toronto, Canada)
Paper: Timing- and Frequency-Specific Effects of Dentate Nucleus Deep Brain Stimulation on Somatosensory Evoked Potentials in People with Post-Stroke Hemiparesis. Noah Slobodin, et al. J Neurophysiol. 2025 Aug 01;134(2). PMC12315849, F3
Pathway figure: Potential pathways involved in the effects evaluated in the current study
